nonylphenol
Carassius auratus, Comparative Toxicogenomics Database, MeSH C025256

Nonylphenol results in increased activity of protein:
- ESR1 (PMID 24689804)
